Possible Homo sapiens genes, matched automatically to the figure's text: RBP4, CDH2, PCNA, MMP3

Caption: Mechanisms by which ADSCs‐EXOs may promote wound healing. (A) adipose‐derived stem cells (ADSCs)‐EXOs contain immunoregulatory proteins and reduce the secretion of IFN‐α, subsequently inhibiting activation of T cells, resulting in reduced inflammation. Additionally, miR‐155 in ADSCs‐EXOs can induce monocyte differentiation into M1 macrophages, causing chronic inflammation; (B) ADSCs‐EXOs can transfer miRNA‐125a and miRNA‐31 to vascular endothelial cells, stimulating proliferation and migration to promote angiogenesis; (C) In the early stages, ADSCs‐EXOs may promote proliferation, migration and collagen synthesis in fibroblasts, stimulating N‐cadherin, cyclin‐1, PCNA and collagen I, III expression and increasing ECM production; (D) in late stages, ADSCs‐EXOs prevent the differentiation of fibroblasts into myofibroblasts, and reduce scarring by inhibition of the formation of collagen and activation the ERK/MAPK pathway to increase MMP3 expression. Abbreviations: ECM, extracellular matrix; MCSF, macrophage colony‐stimulating factor
Paper: Exosomes from adipose‐derived stem cells and application to skin wound healing. Yang An, et al. Cell Prolif. 2021 Mar;54(3):e12993. PMC7941238, F2
Pathway figure: Mechanisms by which ADSCs‐EXOs may promote wound healing
